Caption: The engineered n-butanol pathway, comrising thiolase (atoB from E. coli), 3-hydroxybutyryl-CoA dehydrogenase (hbd), crotonase (crt), butyryl-CoA dehydrogenase (bcd) and the bifunctional butyraldehyde/butanol dehydrogenase (adhE2) (all from C. acetobutylicum). Undesirable byproduct reactions include the formation of ethanol (via acetaldehyde and alcoholdehydrogenase), acetate (via phosphotransacetylase and acetate kinase) and lactate (via lactate dehydrogenase)
Paper: Metabolic engineering of Clostridium cellulolyticum for the production of n-butanol from crystalline cellulose. Stefan Marcus Gaida, et al. Microb Cell Fact. 2016;15:6. PMC4711022, F1
Pathway figure: The engineered n-butanol pathway, comrising thiolase (atoB from E
